Reaction: adenosine 3',5'-bisphosphate (MNXM1103458) + A-47934 (MNXM735419) = 3'-phosphoadenylyl sulfate (MNXM1104555) + Desulfo-A47934 (MNXM728817)
Mass and charge balanced.
Compounds:
- adenosine 3',5'-bisphosphate (MNXM1103458; chebi:58343), C10H11N5O10P2, charge -4, SMILES NC1=NC=NC2=C1N=CN2[C@@H]1O[C@H](COP(=O)([O-])[O-])[C@@H](OP(=O)([O-])[O-])[C@H]1O
- A-47934 (MNXM735419; chebi:213238), C58H44Cl3N7O21S, charge 0, SMILES N[C@H]1C(=O)N[C@@H]2CC3=CC(Cl)=C(C=C3)OC3=CC4=CC(=C3O)OC3=C(Cl)C=C(C=C3)[C@@H](O)[C@@H]3NC(=O)[C@H](NC(=O)[C@@H]4NC(=O)[C@@H](NC2=O)C2=CC(O)=CC(=C2)OC2=CC1=CC=C2OS(=O)(=O)O)C1=CC(Cl)=C(O)C(=C1)C1=C(O)C=C(O)C=C1[C@@H](C(=O)O)NC3=O
- 3'-phosphoadenylyl sulfate (MNXM1104555; chebi:58339), C10H11N5O13P2S, charge -4, SMILES NC1=NC=NC2=C1N=CN2[C@@H]1O[C@H](COP(=O)([O-])OS(=O)(=O)[O-])[C@@H](OP(=O)([O-])[O-])[C@H]1O
- Desulfo-A47934 (MNXM728817; keggC:C20759), C58H44Cl3N7O18, charge 0, SMILES N[C@H]1C(=O)N[C@@H]2CC3=CC(Cl)=C(C=C3)OC3=CC4=CC(=C3O)OC3=C(Cl)C=C(C=C3)[C@@H](O)[C@@H]3NC(=O)[C@H](NC(=O)[C@@H]4NC(=O)[C@@H](NC2=O)C2=CC(=CC(O)=C2)OC2=C(O)C=CC1=C2)C1=CC(Cl)=C(O)C(=C1)C1=C(O)C=C(O)C=C1[C@@H](C(=O)O)NC3=O

The same reaction in each source database:
- KEGG: 3'-Phosphoadenylyl sulfate + Desulfo-A47934 <=> Adenosine 3',5'-bisphosphate + A47934
- ModelSEED: 3-phosphoadenylylsulfate + Desulfo-A47934 = Adenosine 3-5-bisphosphate + H+ + A47934

Names: 3'-phosphoadenylyl-sulfate:desulfo-A47934 sulfotransferase; desulfo-A47934 sulfotransferase
EC numbers: 2.8.2.36 (desulfo-A47934 sulfotransferase)
Source identifiers: KEGG R10655, ModelSEED rxn40401
MetaNetX MNXR150892
